# CCT-gelsolin complex

Organism: Mus musculus
Source: CORUM
Purification: coimmunoprecipitation
Reference: PMID 26364302

Subunits (2):
- Tcp1 (t-complex protein 1): T-complex protein 1 subunit alpha
- Gsn (gelsolin): Gelsolin

Synonyms: Tcp1-Gsn complex
Functions: cell motility
